A drug group

Class
* Antineoplastic
* DG03134  Proteasome inhibitor

Name of this drug group: Bortezomib
KEGG drug group DG03219

Members
* D03150  Bortezomib (JAN/USAN/INN)  <JP/US>
* D12311  Bortezomib hydrate (JAN)  <JP/US>

Comment
* ATC code: L01XG01
